Scott2024 - Genome-scale metabolic model of Clostridium luticellarii (BioModels MODEL2411260001): Sulfur metabolism
Organism: Clostridium luticellarii
4 reactions and 6 genes.
The model assigns no subsystems; reactions are grouped by the KEGG pathway of their KEGG reaction, so a group may be only a fragment of its pathway.

1. Homoserine O-succinyltransferase, EC 2.3.1.46
   L-Homoserine + Succinyl-CoA → Coenzyme A + O-Succinyl-L-homoserine  (cytosol)
   Genes: PRR85811.1

2. O-succinylhomoserine lyase (H2S), EC 2.5.1.48, 2.5.1.-
   Hydrogen sulfide + O-Succinyl-L-homoserine ⇌ H+ + L-Homocysteine + Succinate  (cytosol)
   Genes: CLJU_RS03265

3. Serine O-acetyltransferase, EC 2.3.1.30
   Acetyl-CoA + L-Serine ⇌ O-Acetyl-L-serine + Coenzyme A  (cytosol)
   Genes: PRR86813.1 or PRR86289.1

4. Cysteine synthase, EC 2.5.1.47, 2.5.1.65
   O-Acetyl-L-serine + Hydrogen sulfide → Acetate + L-Cysteine + H+  (cytosol)
   Genes: CLJU_RS11990 or CLJU_RS19355

Genes: CLJU_RS11990, CLJU_RS19355, CLJU_RS03265, PRR85811.1, PRR86813.1, PRR86289.1